FabQ, a Dual-Function Dehydratase/Isomerase, Circumvents the Last Step of the Classical Fatty Acid Synthesis Cycle
FabQ, a Dual-Function Dehydratase/Isomerase, Circumvents the Last Step of the Classical Fatty Acid Synthesis Cycle. Hongkai Bi, et al. Chem Biol. ;20(9):1157-1167. PMC4562794, F7

. Proposed Pathway for Enoyl-ACP Reductase-Independent Chain Elongation by FabQ plus E. coli FabB.
